# Probable inosine-5'-monophosphate dehydrogenase IMD3 (IMD3, YLR432W, UniProt P50095); also called IMP dehydrogenase, IMPD, IMPDH

Organism: Saccharomyces cerevisiae S288C
EC: 1.1.1.205
General function: Involved in catalytic activity
Specific function: Inosine 5'-phosphate + NAD(+) + H(2)O = xanthosine 5'-phosphate + NADH

## Reactions
Inosinic acid + NAD + water => NADH + Xanthylic acid + hydron

## Pathways
Purine metabolism (ec00230)

## Metabolites
NAD; NADH; Xanthylic acid; Inosinic acid; NAD(+); hydron; water

## Gene Ontology
Function: oxidoreductase activity, acting on the CH-OH group of donors, NAD or NADP as acceptor; IMP dehydrogenase activity; catalytic activity; oxidoreductase activity; oxidoreductase activity, acting on CH-OH group of donors
Process: metabolic process; oxidation reduction

## References
PMID 9169871, PMID 14562106